EC 3.4.23.24: Candidapepsin (BRENDA) (part 3 of 3)
Reaction: Preferential cleavage at the carboxyl of hydrophobic amino acids, but fails to cleave Leu15-Tyr, Tyr16-Leu and Phe24-Phe of insulin B chain. Activates trypsinogen, and degrades keratin

Paernaenen, P.; Meurman, J.; Nikula-Ijaes, P. A novel Candida glabrata cell wall associated serine protease (2015), Biochem. Biophys. Res. Commun., 457, 676-680 .
Organisms: [Candida] glabrata, [Candida] glabrata T-1639
Protein: CWP1.2 (Q6FTZ7) [[Candida] glabrata, [Candida] glabrata T-1639]
Substrates and products: 2-methoxy-2,4-diphenyl-3(2H)furanone + H2O -> ? [[Candida] glabrata, [Candida] glabrata T-1639]; L-Arg-7-amido-4-methylcoumarin + H2O -> L-Arg + 7-amino-4-methylcoumarin [[Candida] glabrata, [Candida] glabrata T-1639]
Inhibitors (-): EDTA does not affect the proteolytic activity of the enzyme [[Candida] glabrata]; phenylmethylsulfonyl fluoride [[Candida] glabrata]
Localisation: cell wall [[Candida] glabrata]
Subunits: x * 25000, SDS-PAGE [[Candida] glabrata]; x * 20700, calculated from amino acid sequence [[Candida] glabrata]
pI: 6.1 (calculated from amino acid sequence) [[Candida] glabrata]; 7.6 (isoelectric focusing) [[Candida] glabrata]
Names used: SAP [[Candida] glabrata]

Ibrisimovic, M.; Ibrisimovic-Mehmedinovic, N.; Dedic, J.; Kesic, A.; Maric, S.; Sestan, A. Effects of various metal and drug agents on excretion of enzyme aspartyl proteinase in Candida albicans and its role in human physiological processes (2017), CMBEBIH 2017. IFMBE Proceedings (Badnjevic A. ed.), 62, 731-735 .
Organisms: Candida albicans
Function: physiological function (the enzyme is a cruical virulence determinant of Candida albicans and is involved in tissue degradation and dissamination of infection characteristic for oropharyngeal or vaginal candidasis)
Names used: aspartyl proteinase; SAP

Svoboda, E.; Schneider, A.E.; Sandor, N.; Lermann, U.; Staib, P.; Kremlitzka, M.; Bajtay, Z.; Barz, D.; Erdei, A.; Jozsi, M. Secreted aspartic protease 2 of Candida albicans inactivates factor H and the macrophage factor H-receptors CR3 (CD11b/CD18) and CR4 (CD11c/CD18) (2015), Immunol. Lett., 168, 13-21 .
Organisms: Candida albicans
Natural substrates and products: complement component C3b + H2O -> ?; complement component C4b + H2O -> ?; complement component C5 + H2O -> ?; factor H + H2O -> ? (the enzyme cleaves and inactivates factor H, diminishing its complement regulatory activity); macrophage factor H-receptor CR3 + H2O -> ? (the enzyme cleaves and inactivates macrophage factor H-receptor CR3); macrophage factor H-receptor CR4 + H2O -> ? (the enzyme cleaves and inactivates macrophage factor H-receptor CR4)
Names used: SAP2; secreted aspartic protease 2

Kumar, R.; Saraswat, D.; Tati, S.; Edgerton, M. Novel aggregation properties of Candida albicans secreted aspartyl proteinase SAP6 mediate virulence in oral candidiasis (2015), Infect. Immun., 83, 2614-2626 .
Organisms: Candida albicans, Candida albicans CAI4
Protein: SAP6 (Q5AC08) [Candida albicans, Candida albicans CAI4]
Substrates and products: fluorescein-labeled casein + H2O -> ? [Candida albicans, Candida albicans CAI4]
Function: physiological function (secreted aspartyl proteinase Sap6 mediates virulence in oral candidiasis. Mice infected sublingually with Candida albicans cells overexpressing Sap6 have thicker fungal plaques and more severe oral infection) [Candida albicans]
Cloning: expressed in Pichia pastoris [Candida albicans]
Purification: DEAE Sephadex A-25 gel filtration and hydroxyapatite column chromatography [Candida albicans]
Names used: SAP6 [Candida albicans]; secreted aspartyl proteinase [Candida albicans]

Willems, H.M.E.; Bruner, W.S.; Barker, K.S.; Liu, J.; Palmer, G.E.; Peters, B.M. Overexpression of Candida albicans secreted aspartyl proteinase 2 or 5 is not sufficient for exacerbation of immunopathology in a murine model of vaginitis (2017), Infect. Immun., 85, e00248-17 .
Organisms: Candida albicans
Natural substrates and products: Bovine serum albumin + H2O -> ?
Function: physiological function (overexpression of Candida albicans secreted aspartyl proteinase 2 or 5 is not sufficient for exacerbation of immunopathology in a mouse model of vaginitis)
Names used: SAP2; SAP5; secreted aspartyl proteinase 2; secreted aspartyl proteinase 5

Biswal, R.; Venkataraghavan, R.; Pazhamalai, V.; Romauld, S. Molecular docking of various bioactive compounds from essential oil of Trachyaspermum ammi against the fungal enzyme candidapepsin-1 (2019), J. Appl. Pharm. Sci., 9, 21-32 .
Organisms: Candida albicans, Candida albicans SG5314
Protein: SAP1 (P0CY27) [Candida albicans, Candida albicans SG5314]
Inhibitors (-): 2-cymene [Candida albicans]; 3-cymene [Candida albicans]; 4-cymene [Candida albicans]; cedrane [Candida albicans]; cineole [Candida albicans]; davanol [Candida albicans]; dillapiole [Candida albicans]; foeniculin [Candida albicans]; ligustilide [Candida albicans]; methyl palmitate [Candida albicans]; phellandrene [Candida albicans]; Tetradecanal [Candida albicans]; thujanol [Candida albicans]; Thymol [Candida albicans]; totarol [Candida albicans]
Names used: Candidapepsin-1 [Candida albicans]

Rasheed, M.; Battu, A.; Kaur, R. Aspartyl proteases in Candida glabrata are required for suppression of the host innate immune response (2018), J. Biol. Chem., 293, 6410-6433 .
Organisms: [Candida] glabrata, [Candida] glabrata BG2
Function: malfunction (the Cgyps1-11 mutant lacking all 11 enzyme genes displays pleiotropic defects, including increased susceptibility to cell wall and osmotic stress, perturbed vacuole and pH homeostasis, and attenuated intracellular survival and pathogenesis) [[Candida] glabrata]; physiological function (the enzyme is required for suppression of the host innate immune response by suppressing the interleukin-1production in macrophages. The enzyme genes are required for organ colonization and dissemination in a mouse model of systemic infection) [[Candida] glabrata]
Localisation: cell surface [[Candida] glabrata]
Names used: aspartyl protease [[Candida] glabrata]; yapsin [[Candida] glabrata]; Yps [[Candida] glabrata]

Khodavandi, A.; Alizadeh, F.; Abdolahi, M.; Jahangiri, M. Differential expression levels of agglutinin-like sequence, lipase, and secreted aspartyl protease genes in Candida tropicalis treated with fluconazole alone and in combination with clotrimazole (2019), J. Rep. Pharma. Sci., 8, 28-33 .
Organisms: Candida tropicalis, Candida tropicalis ATCC 750
Natural substrates and products: casein + H2O -> ? [Candida tropicalis, Candida tropicalis ATCC 750]
Expression: down-regulated (combination of fluconazole with clotrimazole can cause a down-regulation of gene expression of isoforms SAP2 and SAP4) [Candida tropicalis]
Names used: SAP2 (isoform) [Candida tropicalis]; SAP4 (isoform) [Candida tropicalis]; secreted aspartyl protease [Candida tropicalis]

Singh, D.; Nemeth, T.; Papp, A.; Toth, R.; Lukacsi, S.; Heidingsfeld, O.; Dostal, J.; Vagvoelgyi, C.; Bajtay, Z.; Jozsi, M.; Gacser, A. Functional characterization of secreted aspartyl proteases in Candida parapsilosis (2019), mSphere, 4, e00484-19 .
Organisms: Candida parapsilosis
Protein: SAPP1 (P32951)
Natural substrates and products: complement component 3b + H2O -> ? (substrate for isoforms Sapp1p and Sapp2p); complement component 4b + H2O -> ? (substrate for isoforms Sapp1p and Sapp2p); factor H + H2O -> ? (substrate for isoforms Sapp1p and Sapp2p); factor H-related protein 5 + H2O -> ? (substrate for isoform Sapp2p)
Function: physiological function (isoforms SAPP1 and SAPP2, but not SAPP3, influence adhesion, host cell damage, phagosome-lysosome maturation, phagocytosis, killing capacity, and cytokine secretion by hu-man peripheral blood-derived macrophages)
Names used: SAPP1 (isoform); SAPP2 (isoform); SAPP3 (isoform); secreted aspartyl protease

Dutton, L.C.; Jenkinson, H.F.; Lamont, R.J.; Nobbs, A.H. Role of Candida albicans secreted aspartyl protease Sap9 in interkingdom biofilm formation (2016), Pathog. Dis., 74, ftw005 .
Organisms: Candida albicans
Natural substrates and products: isoform Sap9 preferentially cleaves a peptide backbone at adjacent basic residues e.g. Lys-Arg or Arg-Arg when these are followed by an acidic amino acid residue
Function: physiological function (isoform Sap9 is associated with protein-receptor interactions between fungal cells, and with interkingdom communication in the formation of polymicrobial biofilm communities)
Localisation: cell wall
Names used: Sap9; secreted aspartyl protease 9

Gogol, M.; Bochenska, O.; Zawrotniak, M.; Karkowska-Kuleta, J.; Zajac, D.; Rapala-Kozik, M. Roles of Candida albicans aspartic proteases in host-pathogen interactions (2017), Pathophysiological Aspects of Proteases (ed. Chakraborti S. and Dhalla N.), 1, 353-380 .
Organisms: Candida albicans
Function: physiological function (the enzyme deregulates the host biochemical homeostasis by impairing the major proteolytic cascades such as the blood coagulation, the kallikrein-kinin system, and the complement system, by unleashing the activity of host proteases due to the degradation of specific endogenous inhibitors and by the inactivation of antimicrobial peptides and proteins produced by host cells)
Names used: aspartic protease

Gabrielli, E.; Sabbatini, S.; Roselletti, E.; Kasper, L.; Perito, S.; Hube, B.; Cassone, A.; Vecchiarelli, A.; Pericolini, E. In vivo induction of neutrophil chemotaxis by secretory aspartyl proteinases of Candida albicans (2016), Virulence, 7, 819-825 .
Organisms: Candida albicans
Protein: SAP2 (P0DJ06), SAP6 (Q5AC08)
Inhibitors (-): pepstatin A (strong inhibitor; strong inhibitor)
Function: physiological function (isoform Sap2 induces neutrophil migration and production of potent chemoattractive chemokines such as interleukin-8 and macrophage inflammatory protein-2 by vaginal epithelial cells); physiological function (isoform Sap6 induces neutrophil migration and production of potent chemoattractive chemokines such as interleukin-8 and macrophage inflammatory protein-2 by vaginal epithelial cells)
Names used: SAP2 (isoform); SAP6 (isoform); secretory aspartyl proteinase

Shukla, M.; Rohatgi, S. Vaccination with secreted aspartyl proteinase 2 protein from Candida parapsilosis can enhance survival of mice during C. tropicalis-mediated systemic candidiasis (2020), Infect. Immun., 88, e00312.
Organisms: Candida parapsilosis
Protein: A0A7D6WSQ6 (isoform SAP2)
Application: medicine (vaccination with recombinant Sap2 (rSap2) protein from Candida parapsilosis enhances survival of mice compared to rSap2 vaccinations from Candida albicans, C. tropicalis, and sham immunization. The vaccination induces increased titers of Sap2-specific Ig, IgG, and IgM antibodies, which can bind whole fungus. Sera from Sap2-parapsilosis-vaccinated mice exhibit increased C. tropicalis biofilm inhibition ability in vitro and enhanced neutrophil-mediated fungal killing)
Names used: SAP2

Dostal, J.; Brynda, J.; Vankova, L.; Zia, S.R.; Pichova, I.; Heidingsfeld, O.; Lepik, M. Structural determinants for subnanomolar inhibition of the secreted aspartic protease Sapp1p from Candida parapsilosis (2021), J. Enzyme Inhib. Med. Chem., 36, 914-921.
Organisms: Candida parapsilosis
Protein: SAPP1 (P32951) (isoform SAPP!)
Substrates and products: dabcyl-Glu-His-Val-Lys-Leu-Val-Glu-EDANS + H2O -> dabcyl-Glu-His-Val-Lys-Leu + Val-Glu-EDANS
Inhibitors (-): BocValValPstAla(3R,4R)PstOMe; BocValValPstAlaOMe; BocValValPstAlaPstNH2; BocValValPstAlaPstO; pepstatin A; ritonavir
Ki: 0.0000001 mM for BocValValPstAlaPstNH2 (pH not specified in the publication, temperature not specified in the publication); 0.0000003 mM for pepstatin A (pH not specified in the publication, temperature not specified in the publication); 0.0000004 mM for BocValValPstAla(3R,4R)PstOMe (pH not specified in the publication, temperature not specified in the publication); 0.0000066 mM for BocValValPstAlaPstO (pH not specified in the publication, temperature not specified in the publication); 0.0000146 mM for BocValValPstAlaOMe (pH not specified in the publication, temperature not specified in the publication); 0.0019 mM for ritonavir (pH not specified in the publication, temperature not specified in the publication)
Localisation: extracellular
Crystal structure: structures of Sapp1p complexed to four peptidomimetic inhibitors
Purification: purified from culture supernatant, using ion-exchange chromatography, followed by gel filtration
Names used: SAPP1

Yang, H.; Tsang, P.C.S.; Pow, E.H.N.; Lam, O.L.T.; Tsang, P.W. Potential role of Candida albicans secreted aspartic protease 9 in serum induced-hyphal formation and interaction with oral epithelial cells (2020), Microb. Pathog., 139, 103896.
Organisms: Candida albicans
Protein: SAP9 (Q59SU1)
Function: physiological function (SAP9 gene is required for the formation filaments in serum hyphal-inducing conditions. For the SAP deletion mutant, the proportion of cell penetration into oral epithelial cells during infection is significantly smaller compared to the wild type strain. The epithelial cell damage is significantly reduced in SAP9 mutant strains. In addition, the expression level of EFG1 is downregulated by approximately 40% in a SAP9 deletion mutant)
Localisation: extracellular
Names used: Sap9; secreted aspartic protease 9